Reaction: chlorophyllide a (MNXM1108184) + 2 H(+) (MNXM1) + 2 O2 (MNXM735438) + 2 NADPH (MNXM738702) = chlorophyllide b (MNXM1108546) + 2 NADP(+) (MNXM5) + 3 H2O (WATER)
Mass and charge balanced.
Compounds:
- chlorophyllide a (MNXM1108184; chebi:83348), C35H32MgN4O5, charge -2, SMILES C=CC1=C(C)C2=CC3=[N+]4C(=C5C6=C(C(=O)[C-]5C(=O)OC)C(C)=C5C=C7C(CC)=C(C)C8=[N+]7[Mg-2]4(N2C1=C8)N56)[C@@H](CCC(=O)[O-])[C@@H]3C
- H(+) (MNXM1; mnx:PROTON), H, charge 1, SMILES [H+]
- O2 (MNXM735438; chebi:15379), O2, charge 0, SMILES O=O
- NADPH (MNXM738702; chebi:57783), C21H26N7O17P3, charge -4, SMILES NC(=O)C1=CN([C@@H]2O[C@H](COP(=O)([O-])OP(=O)([O-])OC[C@H]3O[C@@H](N4C=NC5=C4N=CN=C5N)[C@H](OP(=O)([O-])[O-])[C@@H]3O)[C@@H](O)[C@H]2O)C=CC1
- chlorophyllide b (MNXM1108546; chebi:83356), C35H30MgN4O6, charge -2, SMILES C=CC1=C(C)C2=CC3=[N+]4C(=C5C6=C(C(=O)[C-]5C(=O)OC)C(C)=C5C=C7C(CC)=C(C=O)C8=[N+]7[Mg-2]4(N2C1=C8)N56)[C@@H](CCC(=O)[O-])[C@@H]3C
- NADP(+) (MNXM5; chebi:58349), C21H25N7O17P3, charge -3, SMILES NC(=O)C1=CC=C[N+]([C@@H]2O[C@H](COP(=O)([O-])OP(=O)([O-])OC[C@H]3O[C@@H](N4C=NC5=C4N=CN=C5N)[C@H](OP(=O)([O-])[O-])[C@@H]3O)[C@@H](O)[C@H]2O)=C1
- H2O (WATER; mnx:WATER), H2O, charge 0, SMILES [H]O[H]

The same reaction in each source database:
- Rhea: chlorophyllide a + 2 NADPH + 2 O2 + 2 H(+) = chlorophyllide b + 2 NADP(+) + 3 H2O

Names: chlorophyllide a oxygenase
EC numbers: 1.14.13.122 (chlorophyllide a oxygenase)
Source identifiers: Rhea 30359
MetaNetX MNXR191386
